MNXR173666: toluene dioxygenase

Reaction: trichloroethene (MNXM1198) + 2 H2O (WATER) = formate (MNXM39) + 3 chloride (MNXM735978)
Not balanced or not checked.
EC numbers: 1.14.12.11 (toluene dioxygenase)

The same reaction in each source database:
- ModelSEED rxn16014 (toluene dioxygenase; R09152): 2 H2O + TCE = Formate + 3 Cl-
